MNXR178350: RXN-9791.c

Reaction: IdB 1027 = Peonidin
Not balanced or not checked.

The same reaction in each source database:
- ModelSEED rxn28492 (RXN-9791.c): IdB 1027 = Peonidin
